Reaction: 1,2-diisohexadecanoyl-sn-glycerol 3-phosphate (MNXM6581) + H2O (WATER) = 1,2-Diisohexadecanoyl-sn-glycerol (MNXM7959) + phosphate (MNXM9)
Not balanced or not checked.

The same reaction in each source database:
- ModelSEED: H2O + 1,2-diisohexadecanoyl-sn-glycerol 3-phosphate = Phosphate + H+ + 1,2-Diisohexadecanoyl-sn-glycerol

Names: isohexadecanoyl-phosphatidic acid phosphatase; phosphatidate phosphatase
EC numbers: 3.1.3.4 (phosphatidate phosphatase)
Source identifiers: ModelSEED rxn10243
MetaNetX MNXR136239
